Network: Retrograde axonal transport
KEGG network element N00976, Homo sapiens
Type: Reference

Definition
(DCTN+DNAH+DNAI+DNALI1+DNAL) == (TUBA+TUBB)

Steps
1) (DCTN+DNAH+DNAI+DNALI1+DNAL) ((DCTN1+DCTN2+DCTN3+DCTN4+DCTN5+DCTN6+(ACTR1A, ACTR1B)+ACTR10)+(DNAH1, DNAH2, DNAH3, DNAH5, DNAH6, DNAH7, DNAH8, DNAH9, DNAH10, DNAH11, DNAH12, DNAH17)+(DNAI1, DNAI2)+DNALI1+(DNAL1, DNAL4)) forms a complex with (TUBA+TUBB) ((TUBA1A, TUBA1B, TUBA1C, TUBA3C, TUBA3D, TUBA3E, TUBA4A, TUBA8)+(TUBB, TUBB1, TUBB2A, TUBB2B, TUBB3, TUBB4A, TUBB4B, TUBB6, TUBB8)).

Genes
* DCTN1; dynactin subunit 1 (GeneID 1639)
* DCTN2; dynactin subunit 2 (GeneID 10540)
* DCTN3; dynactin subunit 3 (GeneID 11258)
* DCTN4; dynactin subunit 4 (GeneID 51164)
* DCTN5; dynactin subunit 5 (GeneID 84516)
* DCTN6; dynactin subunit 6 (GeneID 10671)
* ACTR1A; actin related protein 1A (GeneID 10121)
* ACTR1B; actin related protein 1B (GeneID 10120)
* ACTR10; actin related protein 10 (GeneID 55860)
* DNAH1; dynein axonemal heavy chain 1 (GeneID 25981)
* DNAH2; dynein axonemal heavy chain 2 (GeneID 146754)
* DNAH3; dynein axonemal heavy chain 3 (GeneID 55567)
* DNAH5; dynein axonemal heavy chain 5 (GeneID 1767)
* DNAH6; dynein axonemal heavy chain 6 (GeneID 1768)
* DNAH7; dynein axonemal heavy chain 7 (GeneID 56171)
* DNAH8; dynein axonemal heavy chain 8 (GeneID 1769)
* DNAH9; dynein axonemal heavy chain 9 (GeneID 1770)
* DNAH10; dynein axonemal heavy chain 10 (GeneID 196385)
* DNAH11; dynein axonemal heavy chain 11 (GeneID 8701)
* DNAH12; dynein axonemal heavy chain 12 (GeneID 201625)
* DNAH17; dynein axonemal heavy chain 17 (GeneID 8632)
* DNAI1; dynein axonemal intermediate chain 1 (GeneID 27019)
* DNAI2; dynein axonemal intermediate chain 2 (GeneID 64446)
* DNALI1; dynein axonemal light intermediate chain 1 (GeneID 7802)
* DNAL1; dynein axonemal light chain 1 (GeneID 83544)
* DNAL4; dynein axonemal light chain 4 (GeneID 10126)
* TUBA1A; tubulin alpha 1a (GeneID 7846)
* TUBA1B; tubulin alpha 1b (GeneID 10376)
* TUBA1C; tubulin alpha 1c (GeneID 84790)
* TUBA3C; tubulin alpha 3c (GeneID 7278)
* TUBA3D; tubulin alpha 3d (GeneID 113457)
* TUBA3E; tubulin alpha 3e (GeneID 112714)
* TUBA4A; tubulin alpha 4a (GeneID 7277)
* TUBA8; tubulin alpha 8 (GeneID 51807)
* TUBB; tubulin beta class I (GeneID 203068)
* TUBB1; tubulin beta 1 class VI (GeneID 81027)
* TUBB2A; tubulin beta 2A class IIa (GeneID 7280)
* TUBB2B; tubulin beta 2B class IIb (GeneID 347733)
* TUBB3; tubulin beta 3 class III (GeneID 10381)
* TUBB4A; tubulin beta 4A class IVa (GeneID 10382)
* TUBB4B; tubulin beta 4B class IVb (GeneID 10383)
* TUBB6; tubulin beta 6 class V (GeneID 84617)
* TUBB8; tubulin beta 8 class VIII (GeneID 347688)

Network maps
* Parkinson disease (nt06463)
* Amyotrophic lateral sclerosis (nt06464)
* Huntington disease (nt06461)
* Pathways of neurodegeneration (nt06466)

References
* Gibbs KL et al. Regulation of Axonal Transport by Protein Kinases. Trends Biochem Sci 40:597-610 (2015) doi:10.1016/j.tibs.2015.08.003
* Millecamps S and Julien JP. Axonal transport deficits and neurodegenerative diseases. Nat Rev Neurosci 14:161-76 (2013) doi:10.1038/nrn3380
* Conde C and Caceres A. Microtubule assembly, organization and dynamics in axons and dendrites. Nat Rev Neurosci 10:319-32 (2009) doi:10.1038/nrn2631
